7-carboxy-7-carbaguanine:ammonia ligase (AMP-forming)
KEGG reaction R09978

## Equation
2 ATP + Ammonia + 7-Carboxy-7-carbaguanine <=> 2 AMP + 2 Diphosphate + 7-Cyano-7-carbaguanine

## Compounds
H2O (C00001, H2O)
ATP (C00002, C10H16N5O13P3)
ADP (C00008, C10H15N5O10P2)
Orthophosphate (C00009, H3PO4)
Ammonia (C00014, NH3)
7-Cyano-7-carbaguanine (C15996, C7H5N5O)
7-Carboxy-7-carbaguanine (C20248, C7H6N4O3)

## Substrate-product pairs
7-Cyano-7-carbaguanine / 7-Carboxy-7-carbaguanine (RC00959)

## Pathways
Folate biosynthesis (map00790)
Metabolic pathways (map01100)

## Modules
PreQ1 biosynthesis, GTP => 7-Aminomethyl-7-deazaguanine (M00988)

## Enzymes
7-cyano-7-deazaguanine synthase (EC 6.3.4.20)

## Orthologs
7-cyano-7-deazaguanine synthase (queC, K06920): E. coli queC
